MNXR131049: vitamin D3 24-hydroxylase

Reaction: calcitriol (MNXM1370932) + O2 (MNXM735438) + NADPH (MNXM738702) = 1-alpha, 24, 25-Trihydroxyvitamin D3 (MNXM165464) + NADP(+) (MNXM5) + H2O (WATER)
Not balanced or not checked.
EC numbers: 1.14.15.16 (vitamin D3 24-hydroxylase)

The same reaction in each source database:
- SABIO-RK 12064: H+ + NADPH + O2 + 1-alpha, 25-Dihydroxyvitamin D3 = H2O + NADP+ + 1-alpha, 24, 25-Trihydroxyvitamin D3
